Vmn1r81 (MGI:MGI:2159648)
GO-CAM causal activity model. Organism: Mus musculus.

Annotated activities:
- Vmn1r81 acts causally upstream of or within response to pheromone [PMID 11802169]
- Vmn1r81 has pheromone binding [PMID 11802169]
- Vmn1r81 has pheromone receptor activity [PMID 11802169]
Other statements:
- Vmn1r81 (located in plasma membrane) [PMID 11802169]